Possible Homo sapiens genes, matched automatically to the figure's text: BCAT2, KRAS, SYK, SIRT4, IGF1, PDK1, MTOR, EIF2A, USP1, BCAT1

Caption: BCAAs metabolism in Cancer. In pancreatic ductal adenocarcinoma (PDAC), KRAS can inhibit the ubiquitination of BCAT2 by spleen tyrosine kinase (SYK) and E3 ubiquitination ligase TRIM21, thereby stabilizing the expression level of BCAT2 in PDAC cells and promoting the proliferation of tumor cells. BCAAs promote Ubiquitin Specific Peptidase 1 (USP 1) through the GCN2-eIF2a pathway and inhibit the degradation of BCAT2 by deubiquitination of the K299 site of BCAT2. This process is inhibited during the BCAAs deprivation. cAMP-responsive Elin-Binding (CREB)-binding protein (CBP) and SIRT4 compete to bind the K44 site of BCAT2, regulating the acetylation level of this site and the degradation of BCAT2. In triple-negative breast cancer, tumor cells can activate MAPK and PI3K/AKT signaling through IGF-1 and insulin signaling, and PI3K/AKT signaling can go on to activate Foxo3a, mTOR signaling, BCAT in the cytoplasm of tumor cells can also promote mitochondrial genesis and mitochondrial function by activating Foxo3a, AKT, mTOR, and Nrf2 to gain survival advantages. Created with BioRender.com. (The red blunt line represents inhibition; The dotted line indicates that the middle step is omitted)
Paper: Amino acid metabolism in health and disease. Zhe-Nan Ling, et al. Signal Transduct Target Ther. 2023;8(NA):345. PMC10497558, F3
Pathway figure: BCAAs metabolism in Cancer
